# Quadrone
KEGG compound C09537

## Properties
Formula: C15H20O3
Exact mass: 248.1412
Mol weight: 248.3175

## Cross-references
CAS: 66550-08-1
PubChem: 11728
ChEBI: 8690
KNApSAcK: C00003358
3DMET: B03059
NIKKAJI: J20.422F
